RUVBL1: innate immunity interactions
Curated in InnateDB. Organism: Homo sapiens.

Complex of 3 interactors (physical association). gst pull down, PMID 16014379
ING3 physically interacts with RUVBL1 (physical interaction). anti tag coimmunoprecipitation, embryonic kidney cell line, PMID 14966270
KAT5 interacts with RUVBL1 (physical association). tandem affinity purification, epithelial cell, cervical cancer cell line, PMID 14966270; coimmunoprecipitation, PMID 15829968
MORF4L1 physically interacts with RUVBL1 (physical interaction). tandem affinity purification, embryonic kidney cell line, PMID 14966270
RNF2 interacts with RUVBL1 (physical association). anti bait coimmunoprecipitation, epithelial cell, prostate gland, PMID 24457600; affinity chromatography technology, PMID 24457600
RUVBL1 physically interacts with DMAP1 (physical interaction). tandem affinity purification, epithelial cell, cervical cancer cell line, PMID 14966270
RUVBL1 physically interacts with HINT1 (physical interaction). gst pull down, PMID 16014379; anti tag coimmunoprecipitation, kidney cell line, PMID 16014379; pull down, PMID 16014379
RUVBL1 physically interacts with RUVBL1 (physical interaction). gst pull down, PMID 11080158; anti tag coimmunoprecipitation, kidney cell line, PMID 11080158; gst pull down, PMID 16014379; pull down, PMID 16014379
RUVBL1 physically interacts with TBP (physical interaction). gst pull down, PMID 11080158; pull down, PMID 9843967
RUVBL2 physically interacts with RUVBL1 (physical interaction). two hybrid, PMID 11080158; gst pull down, PMID 11080158; anti tag coimmunoprecipitation, kidney cell line, PMID 11080158; gst pull down, PMID 16014379; pull down, PMID 17157868; pull down, PMID 17636026; pull down, PMID 10966108; two hybrid, PMID 10524211; pull down, PMID 11080158